MNXR193649: reaction in the MetaNetX namespace

Reaction: a holo-[L-prolyl-carrier protein] + 2-(4,5-dichloro-1H-pyrrole-2-carbonyl)phenol + 2 H2O = a 7-(4,5-dichloro-1H-pyrrol-2-yl)-3,5-dihydroxy-7-oxoheptanoyl-[PltL prolyl-carrier protein]
Mass and charge balanced.
Compounds:
- a holo-[L-prolyl-carrier protein] (MNXM1089878; metacycM:holo-Prolyl-carrier-proteins), C14H25N3O8PS*2, charge -1, SMILES [*]N[C@@H](COP(=O)([O-])OCC(C)(C)[C@@H](O)C(=O)NCCC(=O)NCCS)C([*])=O
- 2-(4,5-dichloro-1H-pyrrole-2-carbonyl)phenol (MNXM1132723; metacycM:CPD-24077), C11H7Cl2NO2, charge 0, SMILES O=C(C1=CC(Cl)=C(Cl)N1)C1=C(O)C=CC=C1
- H2O (WATER; mnx:WATER), H2O, charge 0, SMILES [H]O[H]
- a 7-(4,5-dichloro-1H-pyrrol-2-yl)-3,5-dihydroxy-7-oxoheptanoyl-[PltL prolyl-carrier protein] (MNXM1134709; metacycM:Pyr28-Pre-Pyrrolomycin), C25H36Cl2N4O12PS*2, charge -1, SMILES [*]N[C@@H](COP(=O)([O-])OCC(C)(C)[C@@H](O)C(=O)NCCC(=O)NCCSC(=O)CC(O)CC(O)CC(=O)C1=CC(Cl)=C(Cl)N1)C([*])=O
EC numbers: 3.1.2

The same reaction in each source database:
- MetaCyc RXN-22089: a 7-(4,5-dichloro-1H-pyrrol-2-yl)-3,5-dihydroxy-7-oxoheptanoyl-[PltL prolyl-carrier protein] => 2-(4,5-dichloro-1H-pyrrole-2-carbonyl)phenol + a holo-[L-prolyl-carrier protein] + 2 H2O
